MNXR155917: DM gudca3s(c)

Reaction: Glycoursodeoxycholic acid 3-sulfate [side 1] = Glycoursodeoxycholic acid 3-sulfate [side 2]
Mass and charge balanced. Transport between compartments.

The same reaction in each source database:
- BiGG DM_gudca3s_c (DM gudca3s(c)): Glycoursodeoxycholic acid 3-sulfate [model boundary] = Glycoursodeoxycholic acid 3-sulfate [cytosol]
- BiGG EX_gudca3s_e (EX gudca3s(e)): Glycoursodeoxycholic acid 3-sulfate [model boundary] = Glycoursodeoxycholic acid 3-sulfate [extracellular]
